ACACA (Homo sapiens): relations recorded in Recon X
Pathway Commons derived these pairs by rule from the database's reactions. Any PMIDs belong to those reactions, and may not test the pair.

ACACA catalyses a step that follows the step catalysed by AACS [PMID 10843999, 12623130]; ACAT2 [PMID 15733928, 20952656]; ACLY [PMID 1371749, 2295639, 7732023, 9099716, 10677481, 16854592 and 15 more]; ACOT12 [PMID 238571, 2901103, 10843999, 14086739]; ACSS2 [PMID 7732023, 9099716, 10677481, 10843999, 12623130, 16854592 and 8 more]; CA1 [PMID 7574487, 11101628, 11172051, 11676494, 14600151]; CA12 [PMID 7574487, 11101628, 11172051, 11676494, 14600151]; CA13 [PMID 7574487, 11101628, 11172051, 11676494, 14600151]; CA2 [PMID 7574487, 11101628, 11172051, 11676494, 14600151]; CA3 [PMID 7574487, 11101628, 11172051, 11676494, 14600151]; CA4 [PMID 7574487, 11101628, 11172051, 11676494, 14600151]; CA7 [PMID 7574487, 11101628, 11172051, 11676494, 14600151]; CA9 [PMID 7574487, 11101628, 11172051, 11676494, 14600151]; CHAT [PMID 10861222]; FASN [PMID 11756679, 15507492]; RRM1 [PMID 14722772]; RRM2 [PMID 14722772]; RRM2B [PMID 14722772]; SLC11A2 [PMID 11076394, 11076396, 14579113]; SLC13A3 [PMID 11076394, 11076396, 14579113]; SLC33A1 [PMID 12739170]; SLC4A1 [PMID 11302728, 12027221, 14722772]; SLC4A10 [PMID 7732023, 9099716, 10362779, 10677481, 14722772, 16854592 and 9 more]; SLC4A2 [PMID 11302728, 12027221, 14722772]; SLC4A7 [PMID 10993873, 11875267, 14722772].
ACACA catalyses a step that follows the step catalysed by SLC4A8 [PMID 7732023, 9099716, 10362779, 10677481, 11133997, 14722772 and 10 more]; SLC4A9 [PMID 11302728, 12027221, 14722772]; SLC7A9 [PMID 11076394, 11076396, 14579113]; SLCO1A2 [PMID 8787677, 9007731, 9334206, 12507753]; SLCO1B1 [PMID 9007731, 9334206, 10358072, 12507753]; SLCO1C1 [PMID 9007731, 9334206, 12507753]; SLCO2A1 [PMID 8787677, 9334206, 12507753]; SLCO2B1 [PMID 9007731, 9334206, 12507753]; SLCO3A1 [PMID 8787677, 9007731, 9334206, 12507753]; SLCO4A1 [PMID 8787677, 9007731, 9334206, 12507753].
ACACA catalyses a step that precedes the step catalysed by CPT1A [PMID 12651823, 18192268]; CPT1B [PMID 12651823, 18192268]; CPT1C [PMID 12651823, 18192268]; CPT2 [PMID 12651823, 18192268]; ELOVL4 [PMID 7732023, 9099716, 10677481, 11138005, 15189125, 16036915 and 11 more]; FASN [PMID 2669958, 7567999, 7732023, 9099716, 10677481, 11756679 and 11 more]; MLYCD [PMID 10455107, 20952656].
ACACA controls consumption of acetyl-CoA(4-) [PMID 7732023, 9099716, 10677481, 16854592, 17223360, 18455495 and 6 more]; hydrogencarbonate [PMID 7732023, 9099716, 10677481, 16854592, 17223360, 18455495 and 6 more].
ACACA controls production of malonyl-CoA(5-) [PMID 7732023, 9099716, 10677481, 16854592, 17223360, 18455495 and 6 more].
ACACA is in a complex with ACACB.